# PRKCA-binding protein (gene PICK1, UniProt Q9NRD5, HMDBP08505, locus 22q13.1); also called Protein interacting with C kinase 1, Protein kinase C-alpha-binding protein

Organism: Homo sapiens
Location: Cytoplasm; perinuclear region; Cell junction; synapse
General function: Involved in protein binding
Specific function: Probable adapter protein that bind to and organize the subcellular localization of a variety of membrane proteins containing some PDZ recognition sequence. Involved in the clustering of various receptors, possibly by acting at the receptor internalization level. May be regulated upon PRKCA activation. May regulate ACCN3-ACCN2 heteromeric cation channel
Domains: PDZ (PF00595), Arfaptin (PF06456)

## Associated metabolites
Guanosine triphosphate

## Gene Ontology
Function: binding; protein binding

## References
PMID 15489334, PMID 10591208, PMID 19413330, PMID 15461802, PMID 12529303, PMID 15247289, PMID 11343649, PMID 10623590, PMID 11641419, PMID 11802773, PMID 15304526, PMID 17384233